Cofactor and Prosthetic Group Metabolism in Escherichia coli NA114
Subsystem of iECNA114_1301, a genome-scale metabolic model of Escherichia coli NA114. It holds 1 reaction and 4 genes.
The model file names no subsystems; reactions are grouped by the subsystem or pathway that their identifiers have in BiGG, VMH, KEGG or MetaCyc, so a group may be only a fragment of its pathway.

1. Hydrogen peroxide reductase (thioredoxin) (THIORDXi), EC 1.11.1.15, 1.11.1.16
   Hydrogen peroxide + Reduced thioredoxin → 2 H2O + Oxidized thioredoxin  (cytosol)
   Genes: (bcp and trxA) or (bcp and trxC) or btuE

Genes: bcp, trxA, trxC, btuE